Ganglioside Fuc-GM1(t18:0)

SwissLipids class SLM:000758478.
Synonyms: alpha-L-fucosyl-(1->2)-beta-D-galactosyl-(1->3)-N-acetyl-beta-D-galactosaminyl-(1->4)-[N-acetyl-alpha-neuraminosyl-(2->3)]-beta-D-galactosyl-(1->4)-beta-D-glucosyl-(1<->1')-ceramide(t18:0)(1-)
Parent class: alpha-L-fucosyl-(1->2)-beta-D-galactosyl-(1->3)-beta-D-N-acetylgalactosaminyl-(1->4)-[alpha-N-acetylneuraminosyl-(2->3)]-beta-D-galactosyl-(1->4)-beta-D-glucosyl-(11')-ceramide
Formula: C62H107N3O36R
SMILES: O([C@@H]1[C@H](O[C@@H](OC[C@@H]([C@@H]([C@@H](CCCCCCCCCCCCCC)O)O)NC(*)=O)[C@@H]([C@H]1O)O)CO)[C@H]2[C@@H]([C@H]([C@H]([C@H](O2)CO)O[C@H]3[C@@H]([C@H]([C@H]([C@H](O3)CO)O)O[C@H]4[C@@H]([C@H]([C@H]([C@H](O4)CO)O)O)O[C@@H]5O[C@H]([C@H]([C@H]([C@@H]5O)O)O)C)NC(C)=O)O[C@@]6(C[C@@H]([C@H]([C@@](O6)([C@@H]([C@@H](CO)O)O)[H])NC(C)=O)O)C(=O)[O-])O
ChEBI: CHEBI:141675
Lipid structures in the class: 85